MAST3
Organism: Homo sapiens
Modification: phosphorylation
Protein name: Microtubule-associated serine/threonine-protein kinase 3

Substrates and sites (the sources may list a subunit or partner of the modifying enzyme):
1. ARPP19: Ser46 [PhosphoSite, REACH, Sparser; PMID 21904525, 28167675, 30449657, 33842550]